Fencibutirol (USAN/INN)
KEGG drug D04141
Also called: Verecolene (TN)

[Properties]
  Formula: C16H22O3
  Exact mass: 262.1569
  Mol weight: 262.34

[Efficacy]
  Choleretic

[Cross-references]
  CAS: 5977-10-6
  PubChem: 47206088
  LigandBox: D04141
  NIKKAJI: J8.320H
